MNXR136742: reaction in the MetaNetX namespace

Reaction: 3-Carbamoyl-2-phenylpropionaldehyde (MNXM3835) = Atropaldehyde (MNXM8322)
Not balanced or not checked.
Compounds:
- 3-Carbamoyl-2-phenylpropionaldehyde (MNXM3835; chebi:80586), C10H11NO3, charge 0, SMILES NC(=O)OCC(C=O)C1=CC=CC=C1
- Atropaldehyde (MNXM8322; chebi:80590), C9H8O, charge 0, SMILES C=C(C=O)C1=CC=CC=C1

The same reaction in each source database:
- ModelSEED rxn11836: 3-Carbamoyl-2-phenylpropionaldehyde = Atropaldehyde
